Pathway: L-valine biosynthesis
Organism: Mycobacterium sp. (strain MCS)

Class: Amino-acid biosynthesis

Sub-pathway: L-valine from pyruvate
Step 2 of 4: Ketol-acid reductoisomerase (NADP(+)), gene ilvC (Mmcs_1908), UniProt Q1BAR7, EC 1.1.1.86
  (2R)-2,3-dihydroxy-3-methylbutanoate + NADP(+) = (2S)-2-acetolactate + NADPH + H(+) [RHEA:22068]
  (2R,3R)-2,3-dihydroxy-3-methylpentanoate + NADP(+) = (S)-2-ethyl-2-hydroxy-3-oxobutanoate + NADPH + H(+) [RHEA:13493]
  Cofactors: Mg(2+)
  Function: Involved in the biosynthesis of branched-chain amino acids (BCAA). Catalyzes an alkyl-migration followed by a ketol-acid reduction of (S)-2-acetolactate (S2AL) to yield (R)-2,3-dihydroxy-isovalerate. In the isomerase reaction, S2AL is rearranged via a Mg-dependent methyl migration to produce 3-hydroxy-3-methyl-2-ketobutyrate (HMKB). In the reductase reaction, this 2-ketoacid undergoes a metal-dependent reduction by NADPH to yield (R)-2,3-dihydroxy-isovalerate.
  Evidence for the pathway: by sequence model
